Organism: Homo sapiens
Source: DIANA-TarBase

Experimentally supported targets (263):
ABRAXAS2, ACACA, ACKR3, ACSL4, ADH5, AFDN, ANKFY1, ANKHD1-EIF4EBP3, ANKRD27, AP1G1, AP1G2, APBB2, APLP2, ARHGAP1, ARHGAP29, ARPP19, ARSB, ASNS, ATP2B4, ATP8B2, AXL, B4GALT1, BCL2, BEND4, BLTP1,
BTRC, CACNA1A, CCDC50, CD200, CDC42EP1, CDC42SE2, CDK17, CDV3, CEMIP, CFAP43, CHD1, CHD4, CHD6, CLCN3, CNOT1, CNOT4, CNPPD1, CORO1C, CPEB2, CPLX2, CREB1, CREB3L2, CTNND1, CTTNBP2NL, CXCL2,
CYB5D1, CYB5R3, CYBRD1, CYFIP2, DDX17, DDX39B, DEPP1, DIP2A, DNAJC10, DST, E2F3, E2F5, EFL1, EIF4G3, ELL2, EMP1, ENO1, EPB41L2, EPHA4, EXT1, FAM76A, FGD6, FGFR1, FH, FHL2,
FLOT2, FNDC3B, FOSL1, FOXJ2, FOXN3, FRK, GANAB, GAPDH, GAS1, GLS, GNAI2, GOLGA8B, GRN, H3-3B, H3C4, H4C1, HCFC1, HNRNPH1, HSPA1A, HUWE1, IFI35, IGFBP3, ILRUN, ING3, INTS8,
IPO5, IST1, ITGB8, ITPR3, KHNYN, KMT2A, KMT2D, LAMA5, LAMC1, LDHA, LGALS1, LIMA1, LIMD2, LITAF, LPXN, LRRC40, LTBR, LZTFL1, MAML1, MAP1B, MAP7D3, MARCHF8, MBD6, MCL1, MDH2,
MDM4, MED13L, MEF2C, MIER3, MKLN1, MPEG1, MSN, MYG1, MYH14, NAB1, NABP1, NAP1L5, NAV2, NECTIN1, NFE2L1, NFKB1, NFKBIA, NOTCH2, NR6A1, NRDE2, NT5E, NTN1, NUP153, NUP155, OAS3,
OAZ2, PABPC1, PAG1, PDE4B, PDGFRA, PGAP4, PGM3, PHF12, PHLDA1, PIGX, PIK3CA, PIM1, POFUT1, PPIA, PPP1CA, PPP1R11, PPP1R18, PRDX1, PREB, PRELID1, PRRC2C, PRSS3, PSD3, PTPN13, PTPN23,
PTPRM, PVR, PXN, RAB11FIP2, RAB3GAP1, RAC2, RAI14, RAPH1, RFX3, RGS4, RNF19A, RNF24, RNF38, RPA2, RPL5, RPLP1, RPSA, RSRC1, SCMH1, SDCBP, SEC24B, SECISBP2L, SELPLG, SERINC1, SERPINA3,
SERPINE1, SFT2D2, SH3BP5, SLAMF1, SLC25A3, SLC2A1, SLC30A6, SLC30A8, SLC48A1, SMC6, SMG6, SNRPD2, SOCS5, SON, SPATA2, SRC, STC1, STC2, STK17B, SUPT16H, SURF4, SYT16, TBC1D23, TBL1XR1, TCF7L2,
TFG, TGFB1I1, THBS1, TM9SF3, TMEM219, TMSB10, TNC, TNFAIP3, TNRC18, TOB1, TP53, TPD52, TPX2, TSPAN14, TUBB2A, TULP4, TXNL1, UBA2, UBQLN1, UGCG, USH2A, USP20, VEGFA, VEGFC, VPS26C,
WDR70, YBX1, YY1, ZBED3, ZBTB38, ZDHHC8, ZFAT, ZFP36, ZFP36L1, ZFP36L2, ZNF263, ZNF281, ZNF33B

microRNA: hsa-miR-34a-5p
